EC 2.3.1.23: 1-acylglycerophosphocholine O-acyltransferase (BRENDA) (part 3 of 8)
Reaction: acyl-CoA + 1-acyl-sn-glycero-3-phosphocholine = CoA + 1,2-diacyl-sn-glycero-3-phosphocholine

Substrates and products (continued):
- arachidonoyl-CoA + 1-acyl-sn-glycero-3-phosphoserine -> CoA + 1-acyl-2-arachidonoyl-sn-glycero-3-phosphoserine (99% and 22% of activity with 1-acyl-sn-glycero-3-phosphocholine in microsomes and phosphatidylcholine vesicles respectively); Rattus norvegicus [Fyrst 1996]
- arachidonoyl-CoA + 1-arachidoyl-2-lysophosphatidylcholine -> CoA + 2-arachidonoyl-1-arachidoylphosphatidylcholine; Homo sapiens [Kazachkov 2008]
- arachidonoyl-CoA + 1-O-hexadecyl-sn-glycero-3-phosphocholine -> CoA + 2-arachidonoyl-1-O-hexadecyl-sn-glycero-3-phosphocholine (LPCAT3 acylates 1-O-alkyl-sn-glycero-3-phosphocholine with arachidonyl-CoA but not with acetyl-CoA); Homo sapiens [Kazachkov 2008]
- arachidonoyl-CoA + 1-palmitoyl-2-lysophosphatidylcholine -> CoA + 2-arachidonoyl-1-palmitoylphosphatidylcholine; Homo sapiens [Kazachkov 2008]
- arachidonoyl-CoA + 1-palmitoyl-2-lysophosphatidylethanolamine -> CoA + 2-arachidonoyl-1-palmitoylphosphatidylethanolamine (lysophosphatidylethanolamine acylation is evident. But no significant activity of acylation is detected when 16:0-lysophosphatidylglycerol is used as substrate); Homo sapiens [Kazachkov 2008]
- arachidonoyl-CoA + 1-stearoyl-2-lysophosphatidylcholine -> CoA + 2-arachidonoyl-1-stearoylphosphatidylcholine; Homo sapiens [Kazachkov 2008]
- arachidonoyl-CoA + 1-stearoyl-lysophosphatidylcholine -> CoA + 1-stearoyl-2-arachidonoyl-lysophosphatidylcholine (preferred reaction); Mus musculus [Kawana 2019]
- arachidonoyl-CoA + 2-stearoyl-lysophosphatidylcholine -> CoA + 1-arachidonoyl-2-stearoyl-lysophosphatidylcholine (low activity, cf. EC 2.3.1.62); Mus musculus [Kawana 2019]
- arachidonoyl-CoA + NBD-labelled lysophosphatidylcholine -> CoA + NBD-2-arachidonoyl-phosphatidylcholine; Homo sapiens [Du 2019]
- arachidonoyl-CoA + palmitoyl-lysophosphatidylcholine -> CoA + 2-arachidonoyl-1-palmitoylphosphatidylcholine; Homo sapiens [Kazachkov 2008]
- cis-11-eicosaenoyl-CoA + 1-acyl-sn-glycero-3-phosphocholine <=> CoA + 1-acyl-2-cis-11-eicosaenoyl-sn-glycero-3-phosphocholine (13% of activity with arachidonoyl-CoA); Bos taurus [Deka 1986]
- decanoyl-CoA + 1-acyl-sn-glycero-3-phosphocholine <=> CoA + 1-acyl-2-decanoyl-sn-glycero-3-phosphocholine (58% of activity with arachidonoyl-CoA); Bos taurus [Deka 1986]
- decanoyl-CoA + 1-palmitoyl-sn-glycero-3-phosphocholine -> CoA + 1-palmitoyl-2-decanoyl-sn-glycero-3-phosphocholine (highest activity with 1-palmitoyl-sn-glycero-3-phosphocholine as acceptor, preferred acyl donors in descending order: decanoyl-CoA, oleoyl-CoA, arachidonoyl-CoA, stearoyl-CoA, linolenoyl-CoA, dodecanoyl-CoA, palmitoyl-CoA); Bos taurus [Sanjanwala 1988]
- docosahexaenoyl-CoA + 1-arachidonoyl-sn-glycero-3-phosphoethanolamine -> CoA + 1-arachidonoyl-2-docosahexaenoyl-sn-glycero-3-phosphoethanolamine; Mus musculus [Eto 2020]
- docosahexaenoyl-CoA + 1-oleoyl-sn-glycero-3-phosphoethanolamine -> CoA + 1-oleoyl-2-docosahexaenoyl-sn-glycero-3-phosphoethanolamine; Mus musculus [Eto 2020]
- docosahexaenoyl-CoA + 1-palmitoyl-sn-glycero-3-phosphoethanolamine -> CoA + 1-palmitoyl-2-docosahexaenoyl-sn-glycero-3-phosphoethanolamine; Mus musculus [Eto 2020]
- docosahexanoyl-CoA + 1-octadecenyl-sn-glycero-3-phosphoethanolamine -> CoA + 1-octadecenyl-2-docosahexanoyl-sn-glycero-3-phosphoethanolamine (reaction of EC 2.3.1.25); Mus musculus [Eto 2020]
- eicosatrienoyl-CoA + 1-acyl-sn-glycero-3-phosphocholine <=> CoA + 1-acyl-2-eicosatrienoyl-sn-glycero-3-phosphocholine (20% of activity with arachidonoyl-CoA); Bos taurus [Deka 1986]
- linolenoyl-CoA + 1-acyl-sn-glycero-3-phosphocholine <=> CoA + 1-acyl-2-linolenoyl-sn-glycero-3-phosphocholine (8% of activity with arachidonoyl-CoA); Bos taurus [Deka 1986]
- linolenoyl-CoA + 1-linolenoyl-sn-glycero-3-phosphocholine -> CoA + 1,2-dilinolenoyl-sn-glycero-3-phosphocholine; Carthamus tinctorius [Lager 2015]
- linoleoyl-CoA + 1-acyl-sn-glycero-3-phosphocholine -> CoA + 1-acyl-2-linoleoyl-sn-glycero-3-phosphocholine; Rattus norvegicus, Homo sapiens [Hasegawa-Sasaki 1980, Taniguchi 2015]
- linoleoyl-CoA + 1-acyl-sn-glycero-3-phosphocholine <=> CoA + 1-acyl-2-linoleoyl-sn-glycero-3-phosphocholine; Cavia porcellus, Rattus norvegicus, Sus scrofa, Bos taurus [Lands 1965, Deka 1986]
- linoleoyl-CoA + 1-acyl-sn-glycero-3-phosphocholine <=> CoA + 1-acyl-2-linoleoyl-sn-glycero-3-phosphocholine (only acyl donor of the mitochondrial enzyme, 1-acyl-sn-glycero-3-phosphocholine and 1-alkenyl-sn-glycero-3-phosphocholine can act as acyl acceptors); Cavia porcellus [Arthur 1987]
- linoleoyl-CoA + 1-alkenyl-sn-glycero-3-phosphocholine -> ?; Cavia porcellus [Arthur 1987]
- linoleoyl-CoA + 1-linoleoyl-sn-glycero-3-phosphocholine -> CoA + 1,2-dilinoleoyl-sn-glycero-3-phosphocholine; Carthamus tinctorius [Lager 2015]
- linoleoyl-CoA + 1-palmitoyl-2-lysophosphatidylcholine -> CoA + 1-palmitoyl-2-linoleoylphosphatidylcholine; Homo sapiens [Mansilla 2009]
- linoleoyl-CoA + 1-palmitoyl-2-lysophosphatidylcholine -> CoA + 2-linoleoyl-1-palmitoylphosphatidylcholine; Homo sapiens [Kazachkov 2008]
- lyso-platelet-activating factor + acetyl-CoA -> platelet-activating factor + CoA (activity observed only in the presence of phosphatidylcholine (1 mg/ml)); Homo sapiens [Harayama 2009]
- lysolecithin + palmitoyl-CoA -> ?; Oryctolagus cuniculus [Arche 1987]
- lysophosphatidylcholine + acyl-CoA -> phosphatidylcholine + CoA; Homo sapiens, Rattus norvegicus, Mus musculus [Cao 2008, Jackson 2008]
- lysophosphatidylcholine + oleoyl-CoA -> phosphatidylcholine + CoA; Bos taurus [Jackson 2008]
- myristoyl-CoA + 1-acyl-sn-glycero-3-phosphocholine <=> CoA + 1-acyl-2-myristoyl-sn-glycero-3-phosphocholine; Cavia porcellus, Rattus norvegicus, Sus scrofa, Bos taurus [Lands 1965]
- myristoyl-CoA + 1-acyl-sn-glycero-3-phosphocholine <=> CoA + 1-acyl-2-myristoyl-sn-glycero-3-phosphocholine (41% of activity with arachidonoyl-CoA); Bos taurus [Deka 1986]
- oleoyl-CoA + 1-acyl-sn-glycero-3-phosphocholine -> CoA + 1-acyl-2-oleoyl-sn-glycero-3-phosphocholine; Oncorhynchus mykiss, Rattus norvegicus [Livermore 1988, Hasegawa-Sasaki 1980]
- oleoyl-CoA + 1-acyl-sn-glycero-3-phosphocholine <=> CoA + 1-acyl-2-oleoyl-sn-glycero-3-phosphocholine; Mus musculus, Cavia porcellus, Rattus norvegicus, Sus scrofa, Bos taurus, Mus musculus C57BL/10J [Waku 1977, Lands 1965, Wise 1980, Deka 1986]
- oleoyl-CoA + 1-acyl-sn-glycero-3-phosphocholine <=> CoA + 1-acyl-2-oleoyl-sn-glycero-3-phosphocholine (best acyl donor); Bos taurus [Sanjanwala 1988]
- oleoyl-CoA + 1-acyl-sn-glycero-3-phosphoinositol -> CoA + 1-acyl-2-oleoyl-sn-glycero-3-phosphoinositol; Mus musculus, Mus musculus C57BL/10J [Wise 1980]
- oleoyl-CoA + 1-acyl-sn-glycero-3-phosphoinositol -> CoA + 1-acyl-2-oleoyl-sn-glycero-3-phosphoinositol (preferred acyl donors in descending order: oleoyl-CoA, palmitoyl-CoA and arachidonoyl-CoA); Bos taurus [Castagnet 1997]
- oleoyl-CoA + 1-azido-oleoyl-sn-lysophosphatidyl-(N-methyl)-choline -> CoA + 1-azido-oleoyl-2-oleoyl-sn-lysophosphatidyl-(N-methyl)-choline; Helianthus annuus [Fraser 2000]
- oleoyl-CoA + 1-oleoyl-lysophosphatidic acid <=> CoA + 1,2-dioleoyl-sn-lysophosphatidic acid (low activity, cf. EC 2.3.1.51); Saccharomyces cerevisiae [Jasieniecka-Gazarkiewicz 2016]
- oleoyl-CoA + 1-oleoyl-lysophosphatidic acid <=> CoA + 1,2-dioleoyl-sn-lysophosphatidic acid (very low activity, cf. EC 2.3.1.51); Arabidopsis thaliana [Jasieniecka-Gazarkiewicz 2016]
- oleoyl-CoA + 1-oleoyl-sn-glycero-3-phosphocholine -> CoA + 1,2-dioleoyl-sn-glycero-3-phosphocholine; Allium ampeloprasum, Carthamus tinctorius [Akermoun 2002, Lager 2015]
- oleoyl-CoA + 1-oleoyl-sn-lysophosphatidylcholine <=> CoA + 1,2-dioleoyl-sn-lysophosphatidylcholine (preferred substrate, high activity); Saccharomyces cerevisiae, Arabidopsis thaliana [Jasieniecka-Gazarkiewicz 2016]
- oleoyl-CoA + 1-oleoyl-sn-lysophosphatidylethanolamine <=> CoA + 1,2-dioleoyl-sn-lysophosphatidylethanolamine (low activity, cf. EC 2.3.1.121); Saccharomyces cerevisiae [Jasieniecka-Gazarkiewicz 2016]
- oleoyl-CoA + 1-oleoyl-sn-lysophosphatidylethanolamine <=> CoA + 1,2-dioleoyl-sn-lysophosphatidylethanolamine (very low activity, cf. EC 2.3.1.121); Arabidopsis thaliana [Jasieniecka-Gazarkiewicz 2016]
- oleoyl-CoA + 1-palmitoyl-2-lysophosphatidylcholine -> CoA + 2-oleoyl-1-palmitoylphosphatidylcholine; Homo sapiens [Kazachkov 2008]
- oleoyl-CoA + 1-palmitoyl-sn-glycero-3-phosphocholine -> CoA + 1-palmitoyl-2-oleoyl-sn-glycero-3-phosphocholine; Homo sapiens [Yang 2004]
- oleoyl-CoA + lyso-phosphatidylcholine -> CoA + phosphatidylcholine; Mus musculus [Cheng 2009]
- oleoyl-CoA + lyso-platelet-activating factor -> CoA + platelet-activating factor; Mus musculus [Cheng 2009]
- oleoyl-CoA + lysophosphatidyl choline -> ?; Saccharomyces cerevisiae [Richard 1998, Testet 2005]
- oleoyl-CoA + palmitoyl-lysophosphatidylcholine -> CoA + 2-oleoyl-1-palmitoylphosphatidylcholine; Homo sapiens [Kazachkov 2008]
- oleoyl-CoA + sn-1-myristoyl-lysophosphatidylcholine -> CoA + 1-myristoyl-2-oleoylphosphatidylcholine; Homo sapiens [Yang 2004]
- oleoyl-CoA + sn-1-oleoyl-lysophosphatidylcholine -> CoA + 1,2-dioleoylphosphatidylcholine; Homo sapiens [Yang 2004]
- oleoyl-CoA + sn-1-stearoyl-lysophosphatidylcholine -> CoA + 2-oleoyl-1-stearoylphosphatidylcholine; Homo sapiens [Yang 2004]
- palmitoyl-CoA + 1-acyl-sn-glycero-3-phosphocholine -> CoA + 1-acyl-2-palmitoyl-sn-glycero-3-phosphocholine; Oryctolagus cuniculus [Choy 1992]
- palmitoyl-CoA + 1-acyl-sn-glycero-3-phosphocholine <=> CoA + 1-acyl-2-palmitoyl-sn-glycero-3-phosphocholine; Mus musculus, Cavia porcellus, Rattus norvegicus, Sus scrofa, Bos taurus [Waku 1977, Lands 1965]
- palmitoyl-CoA + 1-palmitoyl-2-lysophosphatidylcholine -> CoA + 1,2-dipalmitoylphosphatidylcholine; Homo sapiens [Kazachkov 2008, Mansilla 2009]
- palmitoyl-CoA + 1-palmitoyl-lysophosphatidylcholine -> CoA + 1,2-dipalmitoyl-lysophosphatidylcholine (quantification of palmitic acid by gas chromatography); Mus musculus, Homo sapiens [Akagi 2016]
- palmitoyl-CoA + 1-palmitoyl-sn-glycero-3-phosphocholine -> CoA + 1,2-dipalmitoyl-sn-glycero-3-phosphocholine; Bos taurus [Weltzien 1979]
- palmitoyl-CoA + 1-palmitoyl-sn-glycero-3-phosphocholine -> CoA + 1,2-dipalmitoyl-sn-glycero-3-phosphocholine (preferred substrate); Carthamus tinctorius [Lager 2015]
- palmitoyl-CoA + 1-palmitoyl-sn-glycero-3-phosphocholine -> CoA + 1,2-dipalmitoyl-sn-glycero-3-phosphocholine (quantification of palmitic acid by gas chromatography); Homo sapiens, Mus musculus, Rattus norvegicus, Mus musculus C57BL/6J [Fisher 2016]
- palmitoyl-CoA + 1-palmitoyl-sn-glycero-3-phosphocholine -> CoA + 1,2-dipalmitoylphosphatidylcholine; Homo sapiens [Yang 2004]
- palmitoyl-CoA + 1-palmitoyl-sn-glycero-3-phosphocholine -> CoA + dipalmitoylphosphatidylcholine (i.e. 1-palmitoyl-lysophosphatidylcholine); Mus musculus [Nakanishi 2006]
- palmitoyl-CoA + 1-palmitoyl-sn-lysophosphatidylcholine -> CoA + 1,2-dipalmitoyl-sn-lysophosphatidylcholine; Mus musculus, Homo sapiens [Kawana 2019, Kita 2019]
- palmitoyl-CoA + 2-palmitoyl-lysophosphatidylcholine -> CoA + 1,2-dipalmitoyl-sn-lysophosphatidylcholine (reaction of EC 2.3.1.62); Homo sapiens [Kawana 2019]
- palmitoyl-CoA + 2-palmitoyl-sn-lysophosphatidylcholine -> CoA + 1,2-dipalmitoyl-sn-lysophosphatidylcholine (reaction of EC 2.3.1.62); Mus musculus [Kawana 2019]
- palmitoyl-CoA + lysophosphatidylcholine -> CoA + ?; Rattus norvegicus [Chambers 2004]
- palmitoyl-CoA + sn-1-myristoyl-lysophosphatidylcholine -> CoA + 1-myristoyl-2-palmitoylphosphatidylcholine; Homo sapiens [Yang 2004]
- palmitoyl-CoA + sn-1-oleoyl-lysophosphatidylcholine -> CoA + 1-oleoyl-2-palmitoylphosphatidylcholine; Homo sapiens [Yang 2004]
- palmitoyl-CoA + sn-1-stearoyl-lysophosphatidylcholine -> CoA + 1-stearoyl-2-palmitoylphosphatidylcholine; Homo sapiens [Yang 2004]
- stearoyl-CoA + 1-acyl-sn-glycero-3-phosphocholine <=> CoA + 1-acyl-2-stearoyl-sn-glycero-3-phosphocholine; Mus musculus, Cavia porcellus, Rattus norvegicus, Sus scrofa, Bos taurus [Waku 1977, Lands 1965]
- stearoyl-CoA + 1-oleoyl-sn-lysophosphatidylglycerol -> CoA + 1-oleoyl-2-stearoyl-sn-lysophosphatidylglycerol (LYCAT introduces stearic acid predominantly at the sn-1 position of lysophosphatidylglycerol (LPG), cf. EC 2.3.1.62); Mus musculus [Kawana 2019]
- stearoyl-CoA + 1-palmitoyl-2-lysophosphatidylcholine -> CoA + 2-stearoyl-1-palmitoylphosphatidylcholine; Homo sapiens [Kazachkov 2008]
- stearoyl-CoA + 1-palmitoyl-sn-glycero-3-phosphocholine -> CoA + 1-palmitoyl-2-stearoyl-sn-glycero-3-phosphocholine; Homo sapiens [Yang 2004]
- stearoyl-CoA + 1-stearoyl-sn-glycero-3-phosphocholine -> CoA + 1,2-distearoyl-sn-glycero-3-phosphocholine; Carthamus tinctorius [Lager 2015]

Metals and ions:
- Ca2+ is not required; Mus musculus [Nakanishi 2006]
- Mg2+ (required); Homo sapiens [Ishibashi 2013]

Activators (+):
- glucocorticoids and fibroblast growth factor induce the enzyme; Mus musculus, Rattus norvegicus [Chen 2006]
- in macrophages, extracellular stimuli such as ATP, PAF, and lipopolysaccharides phosphorylate and activate LPCAT2, but not LPCAT1; Mus musculus [Kita 2019]
- lipopolysaccharide-induced phosphorylation at residue S34 leads to activation of enzyme. Phosphorylation is triggered through lipopolysaccharide-Toll like receptor 4 signalling and may directly depend on MAPK-activated protein kinase2; Mus musculus [Morimoto 2010]
- ATP; Rattus norvegicus, Mus musculus [Koshlukova 1992, Kita 2019]
- Ca2+-ionophore A23187 (0.3 units/ml, approx. 5fold activation in endothelial cells in the presence of low-density lipoprotein); Sus scrofa [Ezaki 1994]
- cardiolipin (236% activation); Saccharomyces cerevisiae [Richard 1998]
- Chloroquine (activation); Bos taurus [Sanjanwala 1989]
- dioleoylphosphatidylcholine (incorporation in membrane elevates acyltransferase activity); Rattus norvegicus [Momchilova 1991]
- egg yolk phosphatidylcholine (incorporation in membrane elevates acyltransferase activity); Rattus norvegicus [Momchilova 1991]
- ethanol (integral membrane enzyme, 2% (v/v), 30% increase in activity); Sus scrofa [Kerkhoff 1998]
- iodoacetate (activation); Bos taurus [Sanjanwala 1989]
- lipolysaccharide; Mus musculus [Kita 2019]
- low-density lipoprotein (1 mg/ml, approx. 10fold activation in endothelial cells, 7fold activation in the presence of both ionomycin and 1-oleoyl-2-acetyl glycerol); Sus scrofa [Ezaki 1994]
- methanol (activation, arachidonoyl-CoA as substrate); Rattus norvegicus [Hasegawa-Sasaki 1980]
- MgCl2; Rattus norvegicus [Koshlukova 1992]
- PAF; Mus musculus [Kita 2019]
- phosphatidic acid (182% activation); Saccharomyces cerevisiae [Richard 1998]
- phosphatidylethanolamine (incorporation in membrane elevates acyltransferase activity); Rattus norvegicus [Momchilova 1991]
- phosphatidylinositol (212% activation); Saccharomyces cerevisiae [Richard 1998]
- phosphatidylinositol (incorporation in membrane elevates acyltransferase activity); Rattus norvegicus [Momchilova 1991]
- phosphatidylserine (incorporation in membrane elevates acyltransferase activity); Rattus norvegicus [Momchilova 1991]
- thimerosal (i.e. sodium ethylmercurithiosalicylate, activation); Bos taurus [Sanjanwala 1989]
- thrombin (0.3 units/ml, approx. 5fold activation in endothelial cells in the presence of low-density lipoprotein); Sus scrofa [Ezaki 1994]

Inhibitors (-):
- activity is reduced in rigid membranes obtained by incorporation of sphingomyelin and dipalmitoylphosphatidylcholine; Rattus norvegicus [Koshlukova 1992]
- enzyme activity can be inhibited by high levels of acyl acceptors; Homo sapiens [Kazachkov 2008]
- in wild-type lamellar bodies, markedly decreased incorporation of labeled palmitate into phosphatidylcholine is observed in the presence of MJ33, an inhibitor of the PLA2 activity of Prdx6 and, therefore, an inhibitor of LPC generation. This decreased incorporation of palmitate into PC in the presence of MJ33 is reversed by the addition of exogenous LPC to the LB incubation medium. Presence of CI-976 also markedly inhibits the incorporation of palmitoyl CoA into PC, but, unlike the results with MJ33, there is no change in the inhibition with addition of LPC; Mus musculus [Fisher 2016]
- not inhibited by 0.08-0.8 mM palmitoyl-CoA; Oryctolagus cuniculus [Arche 1987]
- not inhibited by 2-methoxy-5-methyl-1,3,4-triacetoxybenzene and 1,4-diacetoxy-2-methoxy-5-methyl-3-tetradecanoyloxybenzene; Rattus norvegicus [Yamazaki 2013]
- not inhibited by ATP; Bos taurus [Sanjanwala 1989]
- not inhibited by IAA and DTNB; Rattus norvegicus [Hasegawa-Sasaki 1980]
- not inhibited by diisopropylfluorophosphate; Bos taurus, Cavia porcellus, Rattus norvegicus, Sus scrofa [Lands 1965]
- 1-acyl-sn-glycero-3-phosphocholine; Oryctolagus cuniculus [Choy 1992, Arche 1987]
- 1-acyl-sn-glycero-3-phosphocholine (high concentration, lung enzyme); Rattus norvegicus [Choy 1992]
- 1-alkenylglycerophosphocholine; Cavia porcellus [Arthur 1987]
- 1-azido-oleoyl-sn-lysophosphatidylcholine (0.2 mM, 50% inactivation after photolysis); Helianthus annuus [Fraser 2000]
- 1-decyl propanediol-3-phosphorylcholine; Bos taurus [Weltzien 1979]
- 1-dodecyl propanediol-3-phosphorylcholine; Bos taurus [Weltzien 1979]
- 1-hexadecyl propanediol-3-phosphorylcholine; Bos taurus [Weltzien 1979]
- 1-octadecyl propanediol-3-phosphorylcholine; Bos taurus [Weltzien 1979]
- 1-tetradecyl propanediol-3-phosphorylcholine; Bos taurus [Weltzien 1979]
- 18-(4'-azido-2'-hydroxybenzoylamino)-oleic acid (0.4 mM; 73% inhibition, reversible inhibition in the dark, irreversible inactivation after photolysis, used as photoaffinity label); Homo sapiens [Gehring 1998]
- 2,2-dimethyl-N-(2,4,6-trimethoxyphenyl)-dodecanamide; Rattus norvegicus [Chambers 2004]
- 2,2-dimethyl-N-(2,4,6-trimethoxyphenyl)dodecanamide; Rattus norvegicus [Drecktrah 2003]
- 2-[5-(thiophen-3-yl)pyridin-3-yl]ethanol (non-competitive); Homo sapiens [Jackson 2008]
- 2-methoxy-5-methyl-3-tetradecanoyloxy-1,4-benzoquinone (potent inhibitor); Rattus norvegicus [Yamazaki 2013]
- 3,4-dihydroxy-1,2-dimethoxy-5-methylbenzene; Rattus norvegicus [Yamazaki 2013]
- 3-acetoxy-2-methoxy-5-methyl-1,4-benzoquinone; Rattus norvegicus [Yamazaki 2013]
- 3-decanoyloxy-2-methoxy-5-methyl-1,4-benzoquinone (potent inhibitor); Rattus norvegicus [Yamazaki 2013]
- 3-hexanoyloxy-2-methoxy-5-methyl-1,4-benzoquinone; Rattus norvegicus [Yamazaki 2013]
- acyl-CoA; Rattus norvegicus [Holub 1980]
- ADP; Bos taurus [Sanjanwala 1989]
- Ag+ (0.000005 mM, almost complete inhibition, noncompetitive, irreversible, probably due to formation of a thiolate); Allium ampeloprasum [Akermoun 2002]
- AMP; Bos taurus [Sanjanwala 1989]
- arachidonic acid (0.045 mM, 50% inhibition); Sus scrofa [Kerkhoff 1998]
- Arachidonoyl-CoA (high concentration); Bos taurus [Deka 1986]
- Berol-043 (0.25%, 90% inhibition); Bos taurus [Weltzien 1979]
- bovine serum albumin (3 mg/ml, 50% inhibition); Brassica napus [Furukawa-Stoffer 2003]
- Brij 35 (0.1%); Rattus norvegicus [Hasegawa-Sasaki 1980]
- Brij 98 (0.1%); Rattus norvegicus [Hasegawa-Sasaki 1980]
- Ca2+; Mammalia [Choy 1992]
- Ca2+ (10 mM, weak inhibition); Cavia porcellus [Arthur 1987]
- Ca2+ (27-62% inhibition at 0.05-2.0 mM); Camelina sativa [Klinska 2019]
- cholate (1%, 90% inhibition); Bos taurus [Weltzien 1979]
- CI-976; Mus musculus [Fisher 2016]
- CI-976 (about 50% inhibition at 0.01 mM); Homo sapiens, Rattus norvegicus [Fisher 2016]
- CI-976 (complete inhibition at 0.05 mM, IC50: 0.015 mM, inhibition of Golgi complex-associated LPAT activity by the drug CI-976 stimulates Golgi tubule formation and subsequent redistribution of resident Golgi proteins to the endoplasmic reticulum, overview); Rattus norvegicus [Chambers 2005]
- CI-976 (inhibition of Golgi complex-associated LPAT activity by the drug CI-976 stimulates Golgi tubule formation and subsequent redistribution of resident Golgi proteins to the endoplasmic reticulum, it prevents recycling of transferrin receptors, but does not inhibit transferrin uptake, overview); Homo sapiens [Chambers 2005]
- Clofibric acid (inhibition of mitochondrial enzyme); Rattus norvegicus [Choy 1992]
- CoA; Oryctolagus cuniculus [Arche 1987]
- Cu2+ (0.00001 mM, 50% inhibition, noncompetitive, irreversible, probably due to formation of a thiolate); Allium ampeloprasum [Akermoun 2002]
- Cyclic nucleotide phosphodiesterase inhibitors (gastric mucosa microsomes); Oryctolagus cuniculus [Choy 1992]
- Cyclic nucleotide phosphodiesterase inhibitors (liver and heart enzyme); Rattus norvegicus [Choy 1992]
- deoxycholate (0.25%, 90% inhibition); Bos taurus [Weltzien 1979]
- Dibucaine; Bos taurus [Sanjanwala 1989]
- dihydrofumigatin (i.e. 2-methoxy-1,3,4- trihydroxy-5-methylbenzene); Rattus norvegicus [Yamazaki 2013]
- dipalmitoylphosphatidylcholine; Oryctolagus cuniculus [Arche 1987]
- DTNB (complete inhibition of LPCAT in wild-type and in recombinant heterologous yeast microsomes); Arabidopsis thaliana [Jasieniecka-Gazarkiewicz 2016]
- ethanol (integral membrane enzyme, 10%, 20% inhibition); Sus scrofa [Kerkhoff 1998]
- fumigatin (i.e. 3-hydroxy-2-methoxy-5-methyl-1,4-benzoquinone); Rattus norvegicus [Yamazaki 2013]
- glycocholate (0.2%, 90% inhibition); Bos taurus [Weltzien 1979]
- Hg2+ (0.00001 mM, 50% inhibition, noncompetitive, irreversible, probably due to formation of a thiolate); Allium ampeloprasum [Akermoun 2002]
- iodoacetate; Bos taurus, Cavia porcellus, Mammalia, Oryctolagus cuniculus [Choy 1992]
- iodoacetate (liver enzyme); Rattus norvegicus [Choy 1992]
- lipopolysaccharide (suppresses the enzyme activity of isozyme LPCAT3 toward linoleoyl-CoA and arachidonoyl-CoA in phorbol 12-myristate 13-acetate-treated U-937 cells); Homo sapiens [Taniguchi 2015]
- Lubrol WX (0.1%); Rattus norvegicus [Hasegawa-Sasaki 1980]
- lysolecithin; Oryctolagus cuniculus [Arche 1987]
- lysolecithin analogs (above 0.1 mM, C10-C16, competitive inhibition); Bos taurus [Weltzien 1979]
- methanol (oleoyl-CoA as substrate); Rattus norvegicus [Hasegawa-Sasaki 1980]
- Methyllidocaine (inhibition of heart enzyme); Mammalia [Choy 1992]
- Mg2+; Mammalia [Choy 1992]
- Mg2+ (27-53% inhibition at 0.05-2.0 mM); Camelina sativa [Klinska 2019]
- N-ethylmaleimide (1 mM, 30% inhibition after 5 min, 95% inhibition after 45 min); Rattus norvegicus [Hasegawa-Sasaki 1980]
- N-ethylmaleimide (15 min preincubation on ice with 40 mM: activity completely abolished); Homo sapiens [Harayama 2009]
- N-ethylmaleimide (liver enzyme); Rattus norvegicus [Choy 1992]
- Nonidet P-40 (0.25%, 90% inhibition); Bos taurus [Weltzien 1979]
- o-phenanthroline (2 mM, 82% inhibition, 1 mM, 73% inhibition); Saccharomyces cerevisiae [Richard 1998]
- oleic acid (0.08 mM, 50% inhibition); Sus scrofa [Kerkhoff 1998]
- p-chloromercuribenzoate (partially restorable by dithiothreitol); Rattus norvegicus [Hasegawa-Sasaki 1980]
- p-chloromercuriphenyl sulfonic acid (liver enzyme); Rattus norvegicus [Choy 1992]
- p-chloromercuriphenyl sulfonic acid (partially restorable by dithitothreitol); Rattus norvegicus [Hasegawa-Sasaki 1980]
- palmitic acid (0.15 mM, 50% inhibition); Sus scrofa [Kerkhoff 1998]
- palmitoyl-CoA (0.2 mM, 50% inhibition); Sus scrofa [Kerkhoff 1998]
- palmitoyl-CoA (inhibition at higher concentrations of palmitoyl-CoA, possibly due to a detergent effect); Mus musculus [Nakanishi 2006]
- palmitoyltrifluoromethylketone (0.15 mM, 50% inhibition); Sus scrofa [Kerkhoff 1998]
- Pb2+ (0.00002 mM, 50% inhibition, noncompetitive, irreversible, probably due to formation of a thiolate); Allium ampeloprasum [Akermoun 2002]
- Phosphorylhomocholine; Mesocricetus auratus, Rattus norvegicus [Lands 1965]
- photooxidized phospholipids (0.0001-0.01 mM photoxoidized phospholipids preincubated with 0.1 mg microsomal membranes, approx. 45% loss of initial activity); Rattus norvegicus [Alberghina 1995]
- procaine; Bos taurus [Sanjanwala 1989]
- Pronase; Mus musculus, Rattus norvegicus [Renooij 1981]
- T0901317 (a liver X recpeotr agonist); Homo sapiens [Ishibashi 2013]
- Tetracaine; Bos taurus [Sanjanwala 1989]
- thimerosal; Homo sapiens [Gijon 2008]
- Triton X-100 (0.05%); Bos taurus [Weltzien 1979]
- Triton X-100 (0.1%); Rattus norvegicus [Hasegawa-Sasaki 1980]
- Triton X-100 (0.5 mM, 40% inhibition, 2 mM, 92% inhibition); Rattus norvegicus [Yamashita 1975]
- Trypsin; Mus musculus, Rattus norvegicus [Renooij 1981]
- Trypsin (inclusion in liposomes protects); Bos taurus [Deka 1986]
- TSI-10 (an LPCAT3 inhibitor); Homo sapiens [Du 2019]
- Tween 20 (0.1%); Rattus norvegicus [Hasegawa-Sasaki 1980]

References:
[Koshlukova 1992] Koshlukova, S.; Momchilova-Pankova, A.; Markovska, T.; Kumanov, K. Phospholipid dependence of rat liver microsomal acyl:CoA synthetase and acyl-CoA:1-acyl-sn-glycero-3-phosphocholine O-acyltransferase (1992), J. Membr. Biol., 127, 113-119.
[Livermore 1988] Livermore, R.C.; Hazel, J.R. Properties of microsomal acyl-CoA:lysophosphatidylcholine acyltransferase from liver of thermally acclimated rainbow trout, Salmo gairdneri (1988), J. Comp. Physiol. B, 158, 363-368.
[Waku 1977] Waku, K.; Nakazawa, Y. Regulation of the fatty acid composition of alkyl ether phospholipid in Ehrlich ascites tumor cells. The substrate specificities of 1-O-alkylglycerol 3-phosphate and 1-O-alkylglycero-3-phosphocholine acyltransferases (1977), J. Biochem., 82, 1779-1784.
[Lands 1965] Lands, W.E.M.; Hart, P. Metabolism of glycerolipids. VI. Specificities of acyl-CoA: phospholipid acyltransferases (1965), J. Biol. Chem., 240, 1905-1911.
[Weltzien 1979] Weltzien, H.U.; Richter, G.; Ferber, E. Detergent properties of water-soluble choline phosphatides. Selective solubilization of acyl-CoA:lysolecithin acyltransferase from thymocyte plasma membranes (1979), J. Biol. Chem., 254, 3652-3657.
[Wise 1980] Wise, R.W.; Sun, G.Y.; MacQuarrie, R. The kinetic properties of oleoyl-CoA:1-acyl-sn-glycero-3-phosphocholine O-acyltransferase from mouse-brain microsomes (1980), Eur. J. Biochem., 109, 201-206.
[Choy 1992] Choy, P.C.; Tardi, P.G.; Mukherjee, J.J. Lysophosphatidylcholine acyltransferase (1992), Methods Enzymol., 209, 80-86.
[Arche 1987] Arche, R.; Estrada, P.; Acebal, C. The kinetic mechanism of acyl-CoA:lysolecithin acyltransferase from rabbit lung (1987), Arch. Biochem. Biophys., 257, 131-139.
[Deka 1986] Deka, N.; Sun, G.Y.; MacQuarrie, R. Purification and properties of acyl-CoA:1-acyl-sn-glycero-3-phosphocholine-O-acyltransferase from bovine brain microsomes (1986), Arch. Biochem. Biophys., 246, 554-563.
[Sanjanwala 1988] Sanjanwala, M.; Sun, G.Y.; Cutrera, M.A.; MacQuarrie, R. Acylation of lysophosphatidylcholine in bovine heart muscle microsomes: purification and kinetic properties of acyl-CoA: 1-acyl-sn-glycero-3-phosphocholine O-acyltransferase (1988), Arch. Biochem. Biophys., 265, 476-483.
[Sanjanwala 1989] Sanjanwala, M.; Sun, G.Y.; MacQuarrie, R. Purification and kinetic properties of lysophosphatidylinositol acyltransferase from bovine heart muscle microsomes and comparison with lysophosphatidylcholine acyltransferase (1989), Arch. Biochem. Biophys., 271, 407-413.
[Arthur 1987] Arthur, G.; Page, L.L.; Zaborniak, C.L.; Choy, P.C. The acylation of lysophosphoradylglycerocholines in guinea-pig heart mitochondria (1987), Biochem. J., 242, 171-175.
[Holub 1980] Holub, B.J.; Piekarski, J.; Possmayer, F. Relative suitability of 1-palmitoyl and 1-stearoyl homologues of 1-acyl-sn-glycerylphosphorylcholine and different acyl donors for phosphatidylcholine synthesis via acyl-CoA:1-acyl-sn-glycero-3-phosphorylcholine acyltransferase in rat lung microsomes (1980), Can. J. Biochem., 58, 434-439.
[Yamashita 1975] Yamashita, S.; Nakaya, N.; Miki, Y.; Numa, S. Separation of 1-acylglycerolphosphate acyltransferase and 1-acylglycerolphosphorylcholine acyltransferase of rat liver microsomes (1975), Proc. Natl. Acad. Sci. USA, 72, 600-603.
[Hasegawa-Sasaki 1980] Hasegawa-Sasaki, H.; Ohno, K. Extraction and partial purification of acyl-CoA:1-acyl-sn-glycero-3-phosphocholine acyltransferase from rat liver microsomes (1980), Biochim. Biophys. Acta, 617, 205-217.
[Renooij 1981] Renooij, W.; Snyder, F. Transmembrane orientation of palmitoyl-CoA: lysophosphatidylcholine acyltransferase in microsomes isolated from an alveolar type II cell adenoma and rat liver (1981), Biochim. Biophys. Acta, 666, 468-474.
[Momchilova 1991] Momchilova, A.B.; Markovska, T.T.; Koshlukova, S.E.; Koumanov, K.S.; Pankov, R.G. Phospholipid modifications influence acyl-CoA:1-acyl-glycero-3-phosphocholine O-acyltransferase in rat liver plasma membranes (1991), Biochem. Cell Biol., 69, 643-648.
[Ezaki 1994] Ezaki, M.; Inoue, Y.; Tomita, I.; Tomita, T. Enhancement of lysolecithin acyltransferase activity by LDL in thrombin-stimulated porcine-cultured endothelial cells (1994), Biochim. Biophys. Acta, 1213, 75-81.
[Alberghina 1995] Alberghina, M.; Lupo, G.; Anfuso, C.D.; el Ghonemy, S.H. Lipid peroxidation inhibits acyl-CoA:-1-acyl-sn-glycero-3-phosphocholine O-acyltransferase but not CTP: phosphocholine cytidylyltransferase activity in rat brain membranes (1995), Neurochem. Int., 26, 477-487.
[Fyrst 1996] Fyrst, H.; Pham, D.V.; Lubin, B.H.; Kuypers, F.A. Formation of vesicles by the action of acyl-CoA:1-acyllsophosphatidylcholine acyltransferase from rat liver microsomes: optimal solubilization conditions and analysis of lipid composition and enzyme activity (1996), Biochemistry, 35, 2644-2650.
[Castagnet 1997] Castagnet, P.I.; Giusto, N.M. Acyl-CoA:lysophosphatidylcholine acyltransferase activity in bovine retina rod outer segments (1997), Arch. Biochem. Biophys., 340, 124-134.
[Richard 1998] Richard, M.G.; McMaster, C.R. Lysophosphatidylcholine acyltransferase activity in Saccharomyces cerevisiae: regulation by a high-affinity Zn2+ binding site (1998), Lipids, 33, 1229-1234.
[Gehring 1998] Gehring, L.; Haase, D.; Habben, K.; Kerkhoff, C.; Meyer, H.H.; Kaever, V. Synthesis of an unsaturated fatty acid analog (18-(4'-azido-2'-hydroxybenzoylamino)-oleic acid) and its interaction with lysophosphatidylcholine: acyl-CoA-O-acyltransferase (1998), J. Lipid Res., 39, 1118-1126.
[Kerkhoff 1998] Kerkhoff, C.; Habben, K.; Gehring, L.; Resch, K.; Kaever, V. Substrate specificity of acyl-CoA:lysophospholipid acyltransferase (LAT) from pig spleen (1998), Arch. Biochem. Biophys., 351, 220-226.
[Fraser 2000] Fraser, T.; Stobart, K. Partial purification and photoaffinity labelling of sunflower acyl-CoA:lysophosphatidylcholine acyltransferase (2000), Biochem. Soc. Trans., 28, 715-718.
[Akermoun 2002] Akermoun, M.; Testet, E.; Cassagne, C.; Bessoule, J.J. Inhibition of the plastidial phosphatidylcholine synthesis by silver, copper, lead and mercury induced by formation of mercaptides with the lyso-PC acyltransferase (2002), Biochim. Biophys. Acta, 1581, 21-28.
[Chambers 2004] Chambers, K.; Brown, W.J. Characterization of a novel CI-976-sensitive lysophospholipid acyltransferase that is associated with the Golgi complex (2004), Biochem. Biophys. Res. Commun., 313, 681-686.
[Testet 2005] Testet, E.; Laroche-Traineau, J.; Noubhani, A.; Coulon, D.; Bunoust, O.; Camougrand, N.; Manon, S.; Lessire, R.; Bessoule, J.J. Ypr140wp, 'the yeast tafazzin', displays a mitochondrial lysophosphatidylcholine (lyso-PC) acyltransferase activity related to triacylglycerol and mitochondrial lipid synthesis (2005), Biochem. J., 387, 617-626.
[Yang 2004] Yang, Y.; Cao, J.; Shi, Y. Identification and characterization of a gene encoding human LPGAT1, an endoplasmic reticulum-associated lysophosphatidylglycerol acyltransferase (2004), J. Biol. Chem., 279, 55866-55874.
[Furukawa-Stoffer 2003] Furukawa-Stoffer, T.L.; Boyle, R.M.; Thomson, A.L.; Sarna, M.A.; Weselake, R.J. Properties of lysophosphatidylcholine acyltransferase from Brassica napus cultures (2003), Lipids, 38, 651-656.
[Drecktrah 2003] Drecktrah, D.; Chambers, K.; Racoosin, E.L.; Cluett, E.B.; Gucwa, A.; Jackson, B.; Brown, W.J. Inhibition of a Golgi complex lysophospholipid acyltransferase induces membrane tubule formation and retrograde trafficking (2003), Mol. Biol. Cell, 14, 3459-3469.
[Nakanishi 2006] Nakanishi, H.; Shindou, H.; Hishikawa, D.; Harayama, T.; Ogasawara, R.; Suwabe, A.; Taguchi, R.; Shimizu, T. Cloning and characterization of mouse lung-type acyl-CoA:lysophosphatidylcholine acyltransferase 1 (LPCAT1). Expression in alveolar type II cells and possible involvement in surfactant production (2006), J. Biol. Chem., 281, 20140-20147.
[Chambers 2005] Chambers, K.; Judson, B.; Brown, W.J. A unique lysophospholipid acyltransferase (LPAT) antagonist, CI-976, affects secretory and endocytic membrane trafficking pathways (2005), J. Cell Sci., 118, 3061-3071.
[Chen 2006] Chen, X.; Hyatt, B.A.; Mucenski, M.L.; Mason, R.J.; Shannon, J.M. Identification and characterization of a lysophosphatidylcholine acyltransferase in alveolar type II cells (2006), Proc. Natl. Acad. Sci. USA, 103, 11724-11729.
[Kazachkov 2008] Kazachkov, M.; Chen, Q.; Wang, L.; Zou, J. Substrate preferences of a lysophosphatidylcholine acyltransferase highlight its role in phospholipid remodeling (2008), Lipids, 43, 895-902.
[Cheng 2009] Cheng, L.; Han, X.; Shi, Y. A regulatory role of LPCAT1 in the synthesis of inflammatory lipids, PAF and LPC, in the retina of diabetic mice (2009), Am. J. Physiol. Endocrinol. Metab., 297, E1276-E1282.
[Cao 2008] Cao, J.; Shan, D.; Revett, T.; Li, D.; Wu, L.; Liu, W.; Tobin, J.F.; Gimeno, R.E. Molecular identification of a novel mammalian brain isoform of acyl-CoA:lysophospholipid acyltransferase with prominent ethanolamine lysophospholipid acylating activity, LPEAT2 (2008), J. Biol. Chem., 283, 19049-19057.
[Gijon 2008] Gijon, M.A.; Riekhof, W.R.; Zarini, S.; Murphy, R.C.; Voelker, D.R. Lysophospholipid acyltransferases and arachidonate recycling in human neutrophils (2008), J. Biol. Chem., 283, 30235-30245.
[Harayama 2009] Harayama, T.; Shindou, H.; Shimizu, T. Biosynthesis of phosphatidylcholine by human lysophosphatidylcholine acyltransferase 1 (2009), J. Lipid Res., 50, 1824-1831.
[Mansilla 2009] Mansilla, F.; da Costa, K.A.; Wang, S.; Kruh?ffer, M.; Lewin, T.M.; Orntoft, T.F.; Coleman, R.A.; Birkenkamp-Demtroeder, K. Lysophosphatidylcholine acyltransferase 1 (LPCAT1) overexpression in human colorectal cancer (2009), J. Mol. Med., 87, 85-97.
[Jackson 2008] Jackson, S.K.; Abate, W.; Tonks, A.J. Lysophospholipid acyltransferases: novel potential regulators of the inflammatory response and target for new drug discovery (2008), Pharmacol. Ther., 119, 104-114.
[Morimoto 2010] Morimoto, R.; Shindou, H.; Oda, Y.; Shimizu, T. Phosphorylation of lysophosphatidylcholine acyltransferase 2 at Ser34 enhances platelet-activating factor production in endotoxin-stimulated macrophages (2010), J. Biol. Chem., 285, 29857-29862.
[Ishibashi 2013] Ishibashi, M.; Varin, A.; Filomenko, R.; Lopez, T.; Athias, A.; Gambert, P.; Blache, D.; Thomas, C.; Gautier, T.; Lagrost, L.; Masson, D. Liver X receptor regulates arachidonic acid distribution and eicosanoid release in human macrophages: a key role for lysophosphatidylcholine acyltransferase 3 (2013), Arterioscler. Thromb. Vasc. Biol., 33, 1171-1179.
[Yamazaki 2013] Yamazaki, Y.; Yasuda, K.; Matsuyama, T.; Ishihara, T.; Higa, R.; Sawairi, T.; Yamaguchi, M.; Egi, M.; Akai, S.; Miyase, T.; Ikari, A.; Miwa, M.; Sugatani, J. A Penicillium sp. F33 metabolite and its synthetic derivatives inhibit acetyl-CoA:1-O-alkyl-sn-glycero-3-phosphocholine acetyltransferase (a key enzyme in platelet-activating factor biosynthesis) and carrageenan-induced paw edema in mice (2013), Biochem. Pharmacol., 86, 632-644.
[Taniguchi 2015] Taniguchi, K.; Hikiji, H.; Okinaga, T.; Hashidate-Yoshida, T.; Shindou, H.; Ariyoshi, W.; Shimizu, T.; Tominaga, K.; Nishihara, T. Essential role of lysophosphatidylcholine acyltransferase 3 in the induction of macrophage polarization in PMA-treated U937 cells (2015), J. Cell. Biochem., 116, 2840-2848.
[Lager 2015] Lager, I.; Glab, B.; Eriksson, L.; Chen, G.; Banas, A.; Stymne, S. Novel reactions in acyl editing of phosphatidylcholine by lysophosphatidylcholine transacylase (LPCT) and acyl-CoA:glycerophosphocholine acyltransferase (GPCAT) activities in microsomal preparations of plant tissues (2015), Planta, 241, 347-358.
[Eto 2020] Eto, M.; Shindou, H.; Yamamoto, S.; Tamura-Nakano, M.; Shimizu, T. Lysophosphatidylethanolamine acyltransferase 2 (LPEAT2) incorporates DHA into phospholipids and has possible functions for fatty acid-induced cell death (2020), Biochem. Biophys. Res. Commun., 526, 246-252 .
[Kawana 2019] Kawana, H.; Kano, K.; Shindou, H.; Inoue, A.; Shimizu, T.; Aoki, J. An accurate and versatile method for determining the acyl group-introducing position of lysophospholipid acyltransferases (2019), Biochim. Biophys. Acta, 1864, 1053-1060 .
[Kita 2019] Kita, Y.; Shindou, H.; Shimizu, T. Cytosolic phospholipase A2 and lysophospholipid acyltransferases (2019), Biochim. Biophys. Acta, 1864, 838-845 .
[Akagi 2016] Akagi, S.; Kono, N.; Ariyama, H.; Shindou, H.; Shimizu, T.; Arai, H. Lysophosphatidylcholine acyltransferase 1 protects against cytotoxicity induced by polyunsaturated fatty acids (2016), FASEB J., 30, 2027-2039 .
[Du 2019] Du, X.; Hu, J.; Zhang, Q.; Liu, Q.; Xiang, X.; Dong, J.; Lou, B.; He, S.; Gu, X.; Cao, Y.; Li, Y.; Ding, T. A novel assay for measuring recombinant human lysophosphatidylcholine acyltransferase 3 activity (2019), FEBS open bio, 9, 1734-1743 .
[Fisher 2016] Fisher, A.B.; Dodia, C.; Sorokina, E.M.; Li, H.; Zhou, S.; Raabe, T.; Feinstein, S.I. A novel lysophosphatidylcholine acyl transferase activity is expressed by peroxiredoxin 6 (2016), J. Lipid Res., 57, 587-596 .
[Jasieniecka-Gazarkiewicz 2016] Jasieniecka-Gazarkiewicz, K.; Demski, K.; Lager, I.; Stymne, S.; Banas, A. Possible role of different yeast and plant lysophospholipid acyl-CoA acyltransferases (LPLATs) in acyl remodelling of phospholipids (2016), Lipids, 51, 15-23 .
[Klinska 2019] Klinska, S.; Jasieniecka-Gazarkiewicz, K.; Banas, A. Acyl-CoA lysophosphatidylcholine acyltransferases (LPCATs) of Camelina sativa seeds biochemical properties and function (2019), Planta, 250, 1655-1670 .